MNXR111767: D-threonine acetaldehyde-lyase (glycine-forming)

Reaction: D-threonine (MNXM2514) = glycine (MNXM29) + acetaldehyde (MNXM75)
Mass and charge balanced.
Compounds:
- D-threonine (MNXM2514; chebi:57757), C4H9NO3, charge 0, SMILES C[C@H](O)[C@@H]([NH3+])C(=O)[O-]
- glycine (MNXM29; chebi:57305), C2H5NO2, charge 0, SMILES [NH3+]CC(=O)[O-]
- acetaldehyde (MNXM75; chebi:15343), C2H4O, charge 0, SMILES CC=O
EC numbers: 4.1.2.42 (D-threonine aldolase)

The same reaction in each source database:
- KEGG R08195 (D-threonine acetaldehyde-lyase (glycine-forming)): D-Threonine <=> Glycine + Acetaldehyde
- MetaCyc 4.1.2.42-RXN: D-threonine = glycine + acetaldehyde
- Rhea 15257: D-threonine = acetaldehyde + glycine
- ModelSEED rxn11729 (D-threonine acetaldehyde-lyase (glycine-forming); D-TA; D-threonine aldolase; DTA; R08195; low specificity D-TA; low specificity D-threonine aldolase): D-Threonine = Glycine + Acetaldehyde
